Kinetic measurements of one enzymatic reaction
Baliospermum montanum: (S)-hydroxynitrile lyase (EC 4.1.2.47), bmhnl (D1MX73). Source: S-selective hydroxynitrile lyase from a plant Baliospermum montanum: molecular characterization of recombinant enzyme (PMID 21352863).
  forward direction; tissue leaf; rate law Michaelis-Menten; recombinant; pH 4, 25 °C; kcat 18.5 s^-1, kcat/Km(2,4-Dimethylbenzaldehyde) 3560 M^-1 s^-1, Vmax 0.0006283 mol s^-1 g^-1, Km(2,4-Dimethylbenzaldehyde) 0.0052 M

Reaction: Cyanide + 2,4-Dimethylbenzaldehyde <-> (2S)-Hydroxy-(2,4-dimethylphenyl)acetonitrile (SABIO-RK)